# NADH-quinone oxidoreductase subunit J (nuoJ, PA2645); also called NADH dehydrogenase I subunit J, NDH-1 subunit J, NUO10

Organism: Pseudomonas aeruginosa PAO1
Location: Cell inner membrane; Multi-pass membrane protein
General function: Involved in NADH dehydrogenase (ubiquinone) activity
Specific function: NDH-1 shuttles electrons from NADH, via FMN and iron- sulfur (Fe-S) centers, to quinones in the respiratory chain. The immediate electron acceptor for the enzyme in this species is believed to be ubiquinone. Couples the redox reaction to proton translocation (for every two electrons transferred, four hydrogen ions are translocated across the cytoplasmic membrane), and thus conserves the redox energy in a proton gradient

## Reactions
Ubiquinol-8 + Acceptor <=> Ubiquinone-1 + Reduced acceptor
"a menaquinone" + 4 Hydrogen ion + NADH => "a menaquinol" + NAD
4 Hydrogen ion + NADH + "a menaquinone" => NAD + "a menaquinol"
NADH + Hydrogen ion + ETR-Quinones => NAD+ + ETR-Quinols

## Metabolites
2-Demethylmenaquinol 8; 2-Demethylmenaquinone 8; Hydrogen ion; Hydroquinone; Menaquinol 8; NAD; NADH; Quinone; Ubiquinol-1; Ubiquinol-8; Ubiquinone-1; Ubiquinone-8

## Gene Ontology
Function: catalytic activity; NADH dehydrogenase (quinone) activity; NADH dehydrogenase (ubiquinone) activity; NADH dehydrogenase activity; oxidoreductase activity; oxidoreductase activity, acting on NADH or NADPH
Process: metabolic process; oxidation reduction